MNXR206295: reaction in the MetaNetX namespace

Reaction: 1-Eicosatrienoylglycerophosphoethanolamine (Delta 11, 14, 17), Lpe (20:3) [side 1] + H(+) [side 2] + ADP [side 2] + phosphate [side 2] = 1-Eicosatrienoylglycerophosphoethanolamine (Delta 11, 14, 17), Lpe (20:3) [side 2] + ATP [side 2] + H2O [side 2]
Mass and charge balanced. Transport between compartments.
Compounds:
- 1-Eicosatrienoylglycerophosphoethanolamine (Delta 11, 14, 17), Lpe (20:3) (MNXM1560719; vmhM:pe203_hs), C25H46NO7P, charge 0, SMILES CCC=CCC=CCC=CCCCCCCCCCC(=O)OCC(O)COP(=O)(O)OCCN
- H(+) (MNXM1; mnx:PROTON), H, charge 1, SMILES [H+]
- ADP (MNXM40333; chebi:456216), C10H12N5O10P2, charge -3, SMILES NC1=NC=NC2=C1N=CN2[C@@H]1O[C@H](COP(=O)([O-])OP(=O)([O-])[O-])[C@@H](O)[C@H]1O
- phosphate (MNXM9; chebi:43474), HO4P, charge -2, SMILES [H]OP(=O)([O-])[O-]
- ATP (MNXM3; chebi:30616), C10H12N5O13P3, charge -4, SMILES NC1=NC=NC2=C1N=CN2[C@@H]1O[C@H](COP(=O)([O-])OP(=O)([O-])OP(=O)([O-])[O-])[C@@H](O)[C@H]1O
- H2O (WATER; mnx:WATER), H2O, charge 0, SMILES [H]O[H]

The same reaction in each source database:
- VMH PE203_HSABCt: Water [cytosol] + ATP [cytosol] + 1-Eicosatrienoylglycerophosphoethanolamine (Delta 11, 14, 17), Lpe (20:3) [cytosol] => h [cytosol] + ADP [cytosol] + hydrogenphosphate [cytosol] + 1-Eicosatrienoylglycerophosphoethanolamine (Delta 11, 14, 17), Lpe (20:3) [extracellular]
